Glucose-6-Phosphate Dehydrogenase Deficiency and Neonatal Hyperbilirubinemia: Insights on Pathophysiology, Diagnosis, and Gene Variants in Disease Heterogeneity
Glucose-6-Phosphate Dehydrogenase Deficiency and Neonatal Hyperbilirubinemia: Insights on Pathophysiology, Diagnosis, and Gene Variants in Disease Heterogeneity. Heng Yang Lee, et al. Front Pediatr. 2022;10:875877. PMC9170901, F1

The three RBC antioxidant systems that are compromised in G6PD deficiency. The more familiar glutathione peroxidase/glutathione reductase (GPx/GR) and antioxidant mechanisms are shown in gray (middle) and the more recently recognized peroxiredoxin 2 system in light blue (top). Prdx2 is a thiol protein that is oxidized to an interchain disulfide then recycled predominantly by thioredoxin (Trx) and thioredoxin reductase [TrxR; ()]. Prdx2, the third most abundant RBC protein, is present at a much higher concentration than glutathione peroxidase or catalase. It is highly reactive with peroxides and is favored to consume most of the intracellular H2O2 (). NADPH is required as a reducing substrate for both GR and TrxR, and it protects catalase against inactivation. It is produced via the pentose phosphate pathway of which the first step is catalyzed by G6PD. By restricting the supply of NADPH, G6PD deficiency compromises the ability of all three antioxidant systems to detoxify hydrogen peroxide. O2–, superoxide; H2O2, hydrogen peroxide; GSH, reduced glutathione; GSSG, glutathione disulfide; SOD, superoxide dismutase. The “red” and “ox” subscripts refer, respectively, to the reduced and oxidized forms of the proteins.
